RHEA:19481: 3-oxoadipyl-CoA thiolase

Enzyme classification: EC 2.3.1.174, 3-oxoadipyl-CoA thiolase
Equation: succinyl-CoA + acetyl-CoA = 3-oxoadipyl-CoA + CoA
Left side:
- succinyl-CoA [succinyl-CoA(5−)]: CHEBI:57292; formula C25H35N7O19P3S, charge -5; SMILES CC(C)(COP(=O)([O-])OP(=O)([O-])OC[C@H]1O[C@@H](n2cnc3c(N)ncnc32)[C@H](O)[C@@H]1OP(=O)([O-])[O-])[C@@H](O)C(=O)NCCC(=O)NCCSC(=O)CCC(=O)[O-]
- acetyl-CoA [acetyl-CoA(4−)]: CHEBI:57288; formula C23H34N7O17P3S, charge -4; SMILES CC(=O)SCCNC(=O)CCNC(=O)[C@H](O)C(C)(C)COP(=O)([O-])OP(=O)([O-])OC[C@H]1O[C@@H](n2cnc3c(N)ncnc32)[C@H](O)[C@@H]1OP(=O)([O-])[O-]
Right side:
- 3-oxoadipyl-CoA [3-oxoadipyl-CoA(5−)]: CHEBI:57348; formula C27H37N7O20P3S, charge -5; SMILES CC(C)(COP(=O)([O-])OP(=O)([O-])OC[C@H]1O[C@@H](n2cnc3c(N)ncnc32)[C@H](O)[C@@H]1OP(=O)([O-])[O-])[C@@H](O)C(=O)NCCC(=O)NCCSC(=O)CC(=O)CCC(=O)[O-]
- CoA [coenzyme A(4−)]: CHEBI:57287; formula C21H32N7O16P3S, charge -4; SMILES CC(C)(COP(=O)([O-])OP(=O)([O-])OC[C@H]1O[C@@H](n2cnc3c(N)ncnc32)[C@H](O)[C@@H]1OP(=O)([O-])[O-])[C@@H](O)C(=O)NCCC(=O)NCCS
Reaction SMILES (left to right): CC(C)(COP(=O)([O-])OP(=O)([O-])OC[C@H]1O[C@@H](N2C=NC3=C2N=CN=C3N)[C@H](O)[C@@H]1OP(=O)([O-])[O-])[C@@H](O)C(=O)NCCC(=O)NCCSC(=O)CCC(=O)[O-].CC(=O)SCCNC(=O)CCNC(=O)[C@H](O)C(C)(C)COP(=O)([O-])OP(=O)([O-])OC[C@H]1O[C@@H](N2C=NC3=C2N=CN=C3N)[C@H](O)[C@@H]1OP(=O)([O-])[O-]>>CC(C)(COP(=O)([O-])OP(=O)([O-])OC[C@H]1O[C@@H](N2C=NC3=C2N=CN=C3N)[C@H](O)[C@@H]1OP(=O)([O-])[O-])[C@@H](O)C(=O)NCCC(=O)NCCSC(=O)CC(=O)CCC(=O)[O-].CC(C)(COP(=O)([O-])OP(=O)([O-])OC[C@H]1O[C@@H](N2C=NC3=C2N=CN=C3N)[C@H](O)[C@@H]1OP(=O)([O-])[O-])[C@@H](O)C(=O)NCCC(=O)NCCS
Status: approved, chemically balanced.
Gene Ontology function: GO:0033812 3-oxoadipyl-CoA thiolase activity
Cross-references: EcoCyc RXN-3641; MetaCyc RXN-3641; KEGG R00829
Specific form of: an acyl-CoA + acetyl-CoA = a 3-oxoacyl-CoA + CoA (RHEA:21564)

Enzymes curated in Swiss-Prot (7 proteins, 6 organisms):
- Escherichia coli (strain K12): paaJ, 3-oxoadipyl-CoA/3-oxo-5,6-dehydrosuberyl-CoA thiolase (P0C7L2; experimental; PMID:17259607, PMID:20660314)
- Pseudomonas knackmussii (strain DSM 6978 / CCUG 54928 / LMG 23759 / B13): pcaF, Beta-ketoadipyl-CoA thiolase (Q8VPF1; experimental; PMID:11741862)
- Acinetobacter baylyi (strain ATCC 33305 / BD413 / ADP1): catF, Beta-ketoadipyl-CoA thiolase (Q43935); pcaF, Beta-ketoadipyl-CoA thiolase (Q43974)
- Escherichia coli: paaJ, Beta-ketoadipyl-CoA thiolase (P0C7L3)
- Pseudomonas aeruginosa (strain ATCC 15692 / DSM 22644 / CIP 104116 / JCM 14847 / LMG 12228 / 1C / PRS 101 / PAO1): pcaF, Beta-ketoadipyl-CoA thiolase (Q9I6R0)
- Pseudomonas putida (Arthrobacter siderocapsulatus): pcaF, Beta-ketoadipyl-CoA thiolase (Q51956)

Literature: PMID:17259607, PMID:11741863, PMID:11741862, PMID:20660314
